EC 2.7.1.147, ADP-specific glucokinase (SABIO-RK enzyme)
Other names: ADP:D-glucose 6-phosphotransferase; ADP-dependent glucokinase
Class: Transferases > Transferring phosphorous-containing groups > Phosphotransferases with an alcohol group as acceptor

Reactions measured:
- ADP + D-Glucose <-> AMP + D-Glucose 6-phosphate
- ADP + D-Glucose <-> AMP + Glucose 6-phosphate
- GDP + D-Glucose <-> GMP + D-Glucose 6-phosphate